PER33 (SGD:S000004054)
Organism: Saccharomyces cerevisiae S288C
Type: Gene Ontology causal activity model

Annotated activities:
- PER33 has no recorded biological process [GO_REF:0000015]
- PER33 has no recorded molecular function [GO_REF:0000015]
Other statements:
- PER33 (located in endoplasmic reticulum) [PMID 14562095]
- PER33 (located in nuclear envelope) [PMID 20498018]